# PTPRD interactions
KEGG network element N01948, Homo sapiens
Type: Reference

[Definition]
(HSPG,PTPRF/D/S,NGL3,SALM3/5,IL1RAPL1,IL1RAP,NLGN3,SLITRK) == PTPRD -> (PPFIA,CASKIN+CASK,TRIO)

[Steps]
(1) (HSPG,PTPRF/D/S,NGL3,SALM3/5,IL1RAPL1,IL1RAP,NLGN3,SLITRK) (((SDC1, SDC2, SDC3, SDC4, GPC1, GPC2, GPC3, GPC4, GPC5, GPC6, HSPG2, AGRN, COL15A1, COL18A1), (PTPRF, PTPRD, PTPRS), LRRC4B, (LRFN4, LRFN5), IL1RAPL1, IL1RAP, NLGN3, (SLITRK1, SLITRK2, SLITRK4, SLITRK5, SLITRK6))) forms a complex with PTPRD.
(2) PTPRD activates (PPFIA,CASKIN+CASK,TRIO) ((PPFIA1, PPFIA2, PPFIA3, PPFIA4), (CASKIN1, CASKIN2+CASK), TRIO).

[Genes]
* SDC1; syndecan 1 (GeneID 6382)
* SDC2; syndecan 2 (GeneID 6383)
* SDC3; syndecan 3 (GeneID 9672)
* SDC4; syndecan 4 (GeneID 6385)
* GPC1; glypican 1 (GeneID 2817)
* GPC2; glypican 2 (GeneID 221914)
* GPC3; glypican 3 (GeneID 2719)
* GPC4; glypican 4 (GeneID 2239)
* GPC5; glypican 5 (GeneID 2262)
* GPC6; glypican 6 (GeneID 10082)
* HSPG2; heparan sulfate proteoglycan 2 (GeneID 3339)
* AGRN; agrin (GeneID 375790)
* COL15A1; collagen type XV alpha 1 chain (GeneID 1306)
* COL18A1; collagen type XVIII alpha 1 chain (GeneID 80781)
* PTPRF; protein tyrosine phosphatase receptor type F (GeneID 5792)
* PTPRD; protein tyrosine phosphatase receptor type D (GeneID 5789)
* PTPRS; protein tyrosine phosphatase receptor type S (GeneID 5802)
* LRRC4B; leucine rich repeat containing 4B (GeneID 94030)
* LRFN4; leucine rich repeat and fibronectin type III domain containing 4 (GeneID 78999)
* LRFN5; leucine rich repeat and fibronectin type III domain containing 5 (GeneID 145581)
* IL1RAPL1; interleukin 1 receptor accessory protein like 1 (GeneID 11141)
* IL1RAP; interleukin 1 receptor accessory protein (GeneID 3556)
* NLGN3; neuroligin 3 (GeneID 54413)
* SLITRK1; SLIT and NTRK like family member 1 (GeneID 114798)
* SLITRK2; SLIT and NTRK like family member 2 (GeneID 84631)
* SLITRK4; SLIT and NTRK like family member 4 (GeneID 139065)
* SLITRK5; SLIT and NTRK like family member 5 (GeneID 26050)
* SLITRK6; SLIT and NTRK like family member 6 (GeneID 84189)
* PPFIA1; PPFI scaffold protein A1 (GeneID 8500)
* PPFIA2; PPFI scaffold protein A2 (GeneID 8499)
* PPFIA3; PPFI scaffold protein A3 (GeneID 8541)
* PPFIA4; PPFI scaffold protein A4 (GeneID 8497)
* CASKIN1; CASK interacting protein 1 (GeneID 57524)
* CASKIN2; CASK interacting protein 2 (GeneID 57513)
* CASK; calcium/calmodulin dependent serine protein kinase (GeneID 8573)
* TRIO; trio Rho guanine nucleotide exchange factor (GeneID 7204)

[Network maps]
* IgSF CAM signaling (nt06546)

[Pathways]
* IGSF CAM signaling (hsa04517)

[References]
* Chagnon MJ et al. Functional significance of the LAR receptor protein tyrosine phosphatase family in development and diseases. Biochem Cell Biol 82:664-75 (2004) doi:10.1139/o04-120
* Cornejo F et al. LAR Receptor Tyrosine Phosphatase Family in Healthy and Diseased Brain. Front Cell Dev Biol 9:659951 (2021) doi:10.3389/fcell.2021.659951
* Takahashi H and Craig AM. Protein tyrosine phosphatases PTPdelta, PTPsigma, and LAR: presynaptic hubs for synapse organization. Trends Neurosci 36:522-34 (2013) doi:10.1016/j.tins.2013.06.002
* Pehkonen H et al. Liprins in oncogenic signaling and cancer cell adhesion. Oncogene 40:6406-6416 (2021) doi:10.1038/s41388-021-02048-1
* Um JW and Ko J. LAR-RPTPs: synaptic adhesion molecules that shape synapse development. Trends Cell Biol 23:465-75 (2013) doi:10.1016/j.tcb.2013.07.004
* Han KA et al. Emergent Synapse Organizers: LAR-RPTPs and Their Companions. Int Rev Cell Mol Biol 324:39-65 (2016) doi:10.1016/bs.ircmb.2016.01.002
